1,17-dioxo-2,3-seco-androstan-3-oate (cpd48359) in ModelSEED biochemistry

formula C19H27O4, charge -1, mass 319.42; SMILES CC(=O)[C@@]1(C)[C@H](CC(=O)[O-])CC[C@@H]2[C@@H]1CC[C@]1(C)C(=O)CC[C@@H]21; InChIKey QBDTXWLRXBEJMR-VRBUCKFRSA-M

MetaCyc CPD-23357

Formed in:
- H2O + 5alpha-androstan-1,3,17-trione => 1,17-dioxo-2,3-seco-androstan-3-oate (rxn58522)
Consumed in:
- ATP + CoA + 1,17-dioxo-2,3-seco-androstan-3-oate <=> PPi + AMP + 1,17-dioxo-2,3-seco-androstan-3-oyl-CoA (rxn59387)